Organism: Homo sapiens

Complexes listed under this subunit:
1. [this subunit] x2 [PDB, hu.MAP2; PDB:6l5j, PDB:6l5h]

Subunit: CROCC